Automatic matches of the figure's words to Homo sapiens gene names (unchecked): TP53, MDM2, MYC, CDKN2A

Caption: (A) In response to ribosomal stress several ribosomal proteins, including L11 and L5, bind Mdm2 and inhibit its E3 ligase function, leading to stabilization and activation of p53.(B) Oncogenic c-Myc induces high expression of both p19Arf and ribosomal proteins. The RP-Mdm2-p53 and p19Arf-Mdm2-p53 represent two parallel signaling pathways in response to oncogenic c-Myc stimulation.
Paper: An ARF-independent c-Myc-activated tumor suppression pathway mediated by ribosomal protein-Mdm2 interaction. Everardo Macias, et al. Cancer Cell. ;18(3):231-243. PMC4400806, F7
Pathway figure: An ARF-independent c-Myc-activated tumor suppression pathway mediated by ribosomal protein-Mdm2 interaction
